Air Pollutants (part 13 of 72)
Homo sapiens, Comparative Toxicogenomics Database, MeSH D000393

- [Air Pollutants results in increased abundance of Ozone] which affects the expression of CNR2 mRNA (PMID 35430440)
- [Air Pollutants results in increased abundance of Particulate Matter analog] which results in increased expression of CNRIP1 mRNA (PMID 38156290)
- [Air Pollutants results in increased abundance of Particulate Matter] which results in decreased expression of CNRIP1 mRNA (PMID 37586242)
- [Air Pollutants results in increased abundance of Particulate Matter] which results in increased expression of CNRIP1 mRNA (PMID 38156290)
- [Air Pollutants results in increased abundance of Particulate Matter analog] which results in decreased expression of CNTFR mRNA (PMID 38156290)
- [Air Pollutants results in increased abundance of Particulate Matter] which results in decreased expression of CNTFR mRNA (PMID 38156290)
- [Air Pollutants results in increased abundance of Particulate Matter] which results in decreased expression of CNTN3 mRNA (PMID 37586242)
- [Air Pollutants results in increased abundance of [Acrolein co-treated with methacrylaldehyde co-treated with alpha-pinene co-treated with Ozone]] which results in increased oxidation of CNTNAP1 mRNA (PMID 32699268)
- [Air Pollutants results in increased abundance of Particulate Matter analog] which results in decreased expression of CNTNAP2 mRNA (PMID 38156290)
- [Air Pollutants results in increased abundance of Particulate Matter] which results in decreased expression of CNTNAP2 mRNA (PMID 38156290)
- [Air Pollutants results in increased abundance of [Acrolein co-treated with methacrylaldehyde co-treated with alpha-pinene co-treated with Ozone]] which results in increased expression of CNTRL mRNA (PMID 32699268)
- [Air Pollutants results in increased abundance of Ozone] which affects the expression of COA4 mRNA (PMID 35430440)
- [Smoke results in increased abundance of Air Pollutants] which results in decreased expression of COA4 mRNA (PMID 38245732)
- [Air Pollutants results in increased abundance of Particulate Matter] which results in decreased expression of COA5 mRNA (PMID 37586242)
- [Air Pollutants results in increased abundance of Particulate Matter] which results in decreased expression of COA6 mRNA (PMID 37586242)
- [Air Pollutants results in increased abundance of Particulate Matter] which results in increased expression of COA8 mRNA (PMID 34015297)
- [Air Pollutants results in increased abundance of Particulate Matter analog] which results in decreased expression of COBL mRNA (PMID 38156290)
- [Air Pollutants results in increased abundance of Particulate Matter] which results in decreased expression of COBL mRNA (PMID 38156290)
- [Air Pollutants results in increased abundance of [Acrolein co-treated with methacrylaldehyde co-treated with alpha-pinene co-treated with Ozone]] which results in increased oxidation of COG2 mRNA (PMID 32699268)
- [Air Pollutants results in increased abundance of Ozone] which affects the expression of COG2 mRNA (PMID 35430440)
- [Air Pollutants results in increased abundance of [Acrolein co-treated with methacrylaldehyde co-treated with alpha-pinene co-treated with Ozone]] which results in decreased expression of COG4 mRNA (PMID 32699268)
- [Smoke results in increased abundance of Air Pollutants] which results in increased expression of COG4 mRNA (PMID 38245732)
- [Air Pollutants results in increased abundance of Particulate Matter] which results in decreased expression of COG6 mRNA (PMID 37586242)
- [Smoke results in increased abundance of Air Pollutants] which results in increased expression of COG8 mRNA (PMID 38245732)
- [Air Pollutants results in increased abundance of Ozone] which affects the expression of COIL mRNA (PMID 35430440)
- [Air Pollutants results in increased abundance of Particulate Matter analog] which results in decreased expression of COL11A1 mRNA (PMID 38156290)
- [Air Pollutants results in increased abundance of Particulate Matter] which results in decreased expression of COL11A1 mRNA (PMID 37586242, 38156290)
- [Air Pollutants results in increased abundance of [Acrolein co-treated with methacrylaldehyde co-treated with alpha-pinene co-treated with Ozone]] which results in decreased expression of and results in increased oxidation of COL12A1 mRNA (PMID 32699268)
- [Air Pollutants results in increased abundance of Particulate Matter analog] which results in decreased expression of COL12A1 mRNA (PMID 38156290)
- [Air Pollutants results in increased abundance of Particulate Matter] which results in decreased expression of COL12A1 mRNA (PMID 38156290)
- [Air Pollutants results in increased abundance of Particulate Matter] which results in decreased expression of COL13A1 mRNA (PMID 37586242)
- [Air Pollutants results in increased abundance of Particulate Matter] which results in decreased expression of COL15A1 mRNA (PMID 37586242)
- [Air Pollutants results in increased abundance of Particulate Matter] which results in decreased expression of COL16A1 mRNA (PMID 38156290)
- [Air Pollutants results in increased abundance of [Acrolein co-treated with methacrylaldehyde co-treated with alpha-pinene co-treated with Ozone]] which results in decreased expression of and results in increased oxidation of COL17A1 mRNA (PMID 32699268)
- [Air Pollutants results in increased abundance of Nitrogen Oxides] which results in increased methylation of COL17A1 (PMID 28843141)
- [Air Pollutants results in increased abundance of Ozone] which affects the expression of COL18A1 mRNA (PMID 35430440)
- [Air Pollutants results in increased abundance of [Acrolein co-treated with methacrylaldehyde co-treated with alpha-pinene co-treated with Ozone]] which results in increased expression of COL1A1 mRNA (PMID 32699268)
- [Air Pollutants results in increased abundance of Particulate Matter analog] which results in decreased expression of COL1A1 mRNA (PMID 38156290)
- [Air Pollutants results in increased abundance of Particulate Matter] which results in decreased expression of COL1A1 mRNA (PMID 38156290)
- [Air Pollutants results in increased abundance of Particulate Matter] which results in increased expression of COL1A1 mRNA (PMID 37586242)
- [Air Pollutants results in increased abundance of Particulate Matter] which results in decreased expression of COL1A2 mRNA (PMID 38156290)
- [Air Pollutants results in increased abundance of Particulate Matter analog] which results in decreased expression of COL21A1 mRNA (PMID 38156290)
- [Air Pollutants results in increased abundance of Particulate Matter] which results in decreased expression of COL21A1 mRNA (PMID 38156290)
- [Air Pollutants results in increased abundance of Particulate Matter analog] which results in decreased expression of COL25A1 mRNA (PMID 38156290)
- [Air Pollutants results in increased abundance of Particulate Matter] which results in decreased expression of COL25A1 mRNA (PMID 38156290)
- [Air Pollutants results in increased abundance of Particulate Matter analog] which results in decreased expression of COL4A4 mRNA (PMID 38156290)
- [Air Pollutants results in increased abundance of Particulate Matter] which results in decreased expression of COL4A4 mRNA (PMID 38156290)
- [Air Pollutants results in increased abundance of Particulate Matter analog] which results in decreased expression of COL4A5 mRNA (PMID 38156290)
- [Air Pollutants results in increased abundance of Particulate Matter] which results in decreased expression of COL4A5 mRNA (PMID 38156290)
- [Air Pollutants results in increased abundance of [Acrolein co-treated with methacrylaldehyde co-treated with alpha-pinene co-treated with Ozone]] which affects the expression of and affects the oxidation of COL4A6 mRNA (PMID 32699268)
- [Air Pollutants results in increased abundance of Particulate Matter analog] which results in decreased expression of COL5A1 mRNA (PMID 38156290)
- [Air Pollutants results in increased abundance of Particulate Matter] which results in decreased expression of COL5A1 mRNA (PMID 38156290)
- [Air Pollutants results in increased abundance of [Acrolein co-treated with methacrylaldehyde co-treated with alpha-pinene co-treated with Ozone]] which results in decreased expression of COL5A2 mRNA (PMID 32699268)
- [Air Pollutants results in increased abundance of Particulate Matter analog] which results in decreased expression of COL5A2 mRNA (PMID 38156290)
- [Air Pollutants results in increased abundance of Particulate Matter] which results in decreased expression of COL5A2 mRNA (PMID 38156290)
- [Air Pollutants results in increased abundance of Particulate Matter] which results in increased expression of COL6A1 mRNA (PMID 37586242)
- [Air Pollutants results in increased abundance of Ozone] which affects the expression of COL7A1 mRNA (PMID 35430440)
- [Air Pollutants results in increased abundance of Particulate Matter] which results in decreased expression of COL7A1 mRNA (PMID 38156290)
- [Air Pollutants results in increased abundance of Particulate Matter analog] which results in decreased expression of COL8A1 mRNA (PMID 38156290)
- [Air Pollutants results in increased abundance of Particulate Matter] which results in decreased expression of COL8A1 mRNA (PMID 38156290)
- [Smoke results in increased abundance of Air Pollutants] which results in decreased expression of COL8A1 mRNA (PMID 38245732)
- [Air Pollutants results in increased abundance of Particulate Matter analog] which results in decreased expression of COL9A3 mRNA (PMID 38156290)
- [Air Pollutants results in increased abundance of Particulate Matter] which results in decreased expression of COL9A3 mRNA (PMID 38156290)
- [Air Pollutants results in increased abundance of Particulate Matter] which results in increased expression of COL9A3 mRNA (PMID 37586242)
- [Air Pollutants results in increased abundance of Particulate Matter] which results in increased expression of COLCA1 mRNA (PMID 37586242)
- [Air Pollutants results in increased abundance of Particulate Matter] which results in increased expression of COLEC12 mRNA (PMID 32487172)
- [[Coal results in increased abundance of Smoke] which results in increased abundance of Air Pollutants] which results in decreased expression of COMMD10 mRNA (PMID 26468118)
- [Air Pollutants results in increased abundance of Ozone] which affects the expression of COMMD2 mRNA (PMID 35430440)
- [Air Pollutants results in increased abundance of Particulate Matter] which results in decreased expression of COMMD2 mRNA (PMID 37586242)
- [Air Pollutants results in increased abundance of Particulate Matter] which results in decreased expression of COMMD6 mRNA (PMID 37586242)
- [[Coal results in increased abundance of Smoke] which results in increased abundance of Air Pollutants] which results in decreased expression of COMMD6 mRNA (PMID 26468118)
- [Air Pollutants results in increased abundance of Particulate Matter] which results in decreased expression of COMMD8 mRNA (PMID 37586242)
- [Air Pollutants results in increased abundance of Ozone] which affects the expression of COMMD9 mRNA (PMID 35430440)
- [Air Pollutants results in increased abundance of Particulate Matter] which results in decreased expression of COMMD9 mRNA (PMID 38156290)
- [Air Pollutants results in increased abundance of [Acrolein co-treated with methacrylaldehyde co-treated with alpha-pinene co-treated with Ozone]] which results in increased oxidation of COPA mRNA (PMID 32699268)
- [Air Pollutants results in increased abundance of Particulate Matter] which results in decreased expression of COPB1 mRNA (PMID 37586242)
- [Air Pollutants results in increased abundance of Ozone] which affects the expression of COPB2 mRNA (PMID 35430440)
- [Air Pollutants results in increased abundance of Particulate Matter] which results in increased expression of COPB2-DT mRNA (PMID 38156290)
- [Smoke results in increased abundance of Air Pollutants] which results in increased expression of COPB2-DT mRNA (PMID 38245732)
- [Air Pollutants results in increased abundance of Particulate Matter analog] which results in decreased expression of COPE mRNA (PMID 38156290)
- [Air Pollutants results in increased abundance of Particulate Matter] which results in decreased expression of COPE mRNA (PMID 38156290)
- [Air Pollutants results in increased abundance of [Acrolein co-treated with methacrylaldehyde co-treated with alpha-pinene co-treated with Ozone]] which results in increased oxidation of COPG2 mRNA (PMID 32699268)
- [Air Pollutants results in increased abundance of Particulate Matter] which results in decreased expression of COPRS mRNA (PMID 37586242)
- [Smoke results in increased abundance of Air Pollutants] which results in increased expression of COPRS mRNA (PMID 38245732)
- [Air Pollutants results in increased abundance of Ozone] which affects the expression of COPS2 mRNA (PMID 35430440)
- [Air Pollutants results in increased abundance of Particulate Matter] which results in decreased expression of COPS2 mRNA (PMID 37586242)
- [Air Pollutants results in increased abundance of Particulate Matter] which results in decreased expression of COPS3 mRNA (PMID 37586242)
- [Air Pollutants results in increased abundance of [Acrolein co-treated with methacrylaldehyde co-treated with alpha-pinene co-treated with Ozone]] which results in increased oxidation of COPS4 mRNA (PMID 32699268)
- [Air Pollutants results in increased abundance of Ozone] which affects the expression of COPS4 mRNA (PMID 35430440)
- [Air Pollutants results in increased abundance of Particulate Matter] which results in decreased expression of COPS4 mRNA (PMID 37586242)
- [Air Pollutants results in increased abundance of Ozone] which affects the expression of COPS5 mRNA (PMID 35430440)
- [Air Pollutants results in increased abundance of Particulate Matter] which results in decreased expression of COPS5 mRNA (PMID 37586242)
- [Air Pollutants results in increased abundance of Ozone] which affects the expression of COPS7B mRNA (PMID 35430440)
- [Air Pollutants results in increased abundance of Ozone] which affects the methylation of COPS9 gene (PMID 35835166)
- [Air Pollutants results in increased abundance of [Acrolein co-treated with methacrylaldehyde co-treated with alpha-pinene co-treated with Ozone]] which results in increased oxidation of COPZ1 mRNA (PMID 32699268)
- [Air Pollutants results in increased abundance of Ozone] which affects the expression of COPZ1 mRNA (PMID 35430440)
- [Air Pollutants results in increased abundance of Particulate Matter] which results in increased expression of COPZ2 mRNA (PMID 38156290)
- [Air Pollutants results in increased abundance of Particulate Matter] which results in decreased expression of COQ10A mRNA (PMID 38156290)
- [Air Pollutants results in increased abundance of Particulate Matter] which results in decreased expression of COQ3 mRNA (PMID 37586242)
- [Air Pollutants results in increased abundance of Ozone] which affects the expression of COQ4 mRNA (PMID 35430440)
- [Smoke results in increased abundance of Air Pollutants] which results in increased expression of COQ4 mRNA (PMID 38245732)
- [Air Pollutants results in increased abundance of Particulate Matter] which results in decreased expression of COQ5 mRNA (PMID 37586242)
- [Smoke results in increased abundance of Air Pollutants] which results in increased expression of COQ8B mRNA (PMID 38245732)
- [Air Pollutants results in increased abundance of Particulate Matter analog] which results in decreased expression of CORO1A mRNA (PMID 38156290)
- [Air Pollutants results in increased abundance of Particulate Matter] which results in decreased expression of CORO1A mRNA (PMID 38156290)
- [Air Pollutants results in increased abundance of Particulate Matter analog] which results in decreased expression of CORO1B mRNA (PMID 38156290)
- [Air Pollutants results in increased abundance of [Acrolein co-treated with methacrylaldehyde co-treated with alpha-pinene co-treated with Ozone]] which results in increased expression of CORO1C mRNA (PMID 32699268)
- [Air Pollutants results in increased abundance of Particulate Matter] which results in decreased expression of CORO1C mRNA (PMID 37586242)
- [Air Pollutants results in increased abundance of Ozone] which affects the expression of CORO2A mRNA (PMID 35430440)
- [Air Pollutants results in increased abundance of Ozone] which affects the expression of CORO6 mRNA (PMID 35430440)
- [Air Pollutants results in increased abundance of Particulate Matter analog] which results in decreased expression of CORO6 mRNA (PMID 38156290)
- [Air Pollutants results in increased abundance of Particulate Matter] which results in decreased expression of CORO6 mRNA (PMID 38156290)
- [Air Pollutants results in increased abundance of [Acrolein co-treated with methacrylaldehyde co-treated with alpha-pinene co-treated with Ozone]] which results in increased expression of CORO7 mRNA (PMID 32699268)
- [Air Pollutants results in increased abundance of Ozone] which affects the expression of CORO7 mRNA (PMID 35430440)
- [Air Pollutants results in increased abundance of Ozone] which affects the expression of CORO7-PAM16 mRNA (PMID 35430440)
- [Air Pollutants results in increased abundance of Particulate Matter] which results in decreased expression of COX1 mRNA (PMID 38200189)
- [Smoke results in increased abundance of Air Pollutants] which results in decreased expression of COX1 mRNA (PMID 38245732)
- [Air Pollutants results in increased abundance of Particulate Matter] which results in decreased expression of COX10-DT mRNA (PMID 37586242)
- [Air Pollutants results in increased abundance of Ozone] which affects the expression of COX11 mRNA (PMID 35430440)
- [Air Pollutants results in increased abundance of Particulate Matter] which results in decreased expression of COX11 mRNA (PMID 37586242)
- [Air Pollutants results in increased abundance of Particulate Matter] which results in decreased expression of COX16 mRNA (PMID 38156290)
- [Air Pollutants results in increased abundance of Ozone] which affects the expression of COX18 mRNA (PMID 35430440)
- [Air Pollutants results in increased abundance of Particulate Matter] which results in increased expression of COX19 mRNA (PMID 38156290)
- [Air Pollutants results in increased abundance of Particulate Matter] which results in decreased expression of COX2 mRNA (PMID 38156290, 38200189)
- [Smoke results in increased abundance of Air Pollutants] which results in decreased expression of COX2 mRNA (PMID 38245732)
- [Air Pollutants results in increased abundance of Particulate Matter] which results in decreased expression of COX20 mRNA (PMID 38156290)
- [Air Pollutants results in increased abundance of Particulate Matter] which results in decreased expression of COX3 mRNA (PMID 38156290, 38200189)
- [Smoke results in increased abundance of Air Pollutants] which results in decreased expression of COX3 mRNA (PMID 38245732)
- [Air Pollutants results in increased abundance of Particulate Matter] which results in decreased expression of COX5A mRNA (PMID 37586242)
- [Air Pollutants results in increased abundance of Particulate Matter] which affects the expression of COX5B mRNA (PMID 35091019)
- [Air Pollutants results in increased abundance of Particulate Matter] which results in decreased expression of COX6B1 mRNA (PMID 38156290)
- [Air Pollutants results in increased abundance of Particulate Matter] which results in decreased expression of COX6C mRNA (PMID 37586242)
- [Air Pollutants results in increased abundance of Particulate Matter] which results in decreased expression of COX7A1 mRNA (PMID 37586242)
- [Air Pollutants results in increased abundance of Particulate Matter] which results in decreased expression of COX7A2 mRNA (PMID 37586242, 38156290)
- [Air Pollutants results in increased abundance of Particulate Matter] which results in decreased expression of COX7A2L mRNA (PMID 37586242)
- [Air Pollutants results in increased abundance of [Acrolein co-treated with methacrylaldehyde co-treated with alpha-pinene co-treated with Ozone]] which results in increased oxidation of COX7B mRNA (PMID 32699268)
- [Air Pollutants results in increased abundance of Ozone] which affects the expression of COX7B mRNA (PMID 35430440)
- [Air Pollutants results in increased abundance of Particulate Matter] which results in decreased expression of COX7B mRNA (PMID 37586242, 38156290)
- [Smoke results in increased abundance of Air Pollutants] which results in decreased expression of COX7B mRNA (PMID 38245732)
- [Air Pollutants results in increased abundance of Particulate Matter] which results in decreased expression of COX7C mRNA (PMID 38156290)
- [Smoke results in increased abundance of Air Pollutants] which results in decreased expression of COX7C mRNA (PMID 38245732)
- [Air Pollutants results in increased abundance of Ozone] which affects the expression of COXFA4 mRNA (PMID 35430440)
- [Air Pollutants results in increased abundance of Particulate Matter] which results in decreased expression of COXFA4 mRNA (PMID 37586242)
- [Smoke results in increased abundance of Air Pollutants] which results in decreased expression of COXFA4 mRNA (PMID 38245732)
- [Smoke results in increased abundance of Air Pollutants] which results in increased expression of COXFA4L2 mRNA (PMID 38245732)
- [Smoke results in increased abundance of Air Pollutants] which results in decreased expression of COXFA4L3 mRNA (PMID 38245732)
- [Air Pollutants results in increased abundance of Particulate Matter analog] which results in decreased expression of CPA4 mRNA (PMID 38156290)
- [Air Pollutants results in increased abundance of Particulate Matter] which results in decreased expression of CPA4 mRNA (PMID 36685853, 37586242, 38156290)
- [Air Pollutants results in increased abundance of Particulate Matter] which results in increased expression of CPAMD8 mRNA (PMID 37586242)
- [[Vehicle Emissions results in increased abundance of Air Pollutants] which results in increased abundance of Particulate Matter] which results in increased expression of CPAP mRNA (PMID 29980036)
- [Smoke results in increased abundance of Air Pollutants] which results in decreased expression of CPD mRNA (PMID 38245732)
- [Air Pollutants results in increased abundance of Particulate Matter analog] which results in decreased expression of CPE mRNA (PMID 38156290)
- [Air Pollutants results in increased abundance of Particulate Matter] which results in decreased expression of CPEB1 mRNA (PMID 37586242)
- [Air Pollutants results in increased abundance of Ozone] which affects the expression of CPEB2 mRNA (PMID 35430440)
- [Air Pollutants results in increased abundance of [Acrolein co-treated with methacrylaldehyde co-treated with alpha-pinene co-treated with Ozone]] which results in increased oxidation of CPEB4 mRNA (PMID 32699268)
- [Air Pollutants results in increased abundance of Particulate Matter] which results in decreased expression of CPED1 mRNA (PMID 37586242)
- [Air Pollutants results in increased abundance of [Acrolein co-treated with methacrylaldehyde co-treated with alpha-pinene co-treated with Ozone]] which results in decreased expression of CPLANE1 mRNA (PMID 32699268)
- [Smoke results in increased abundance of Air Pollutants] which results in increased expression of CPLANE2 mRNA (PMID 38245732)
- [Air Pollutants results in increased abundance of Particulate Matter] which results in increased expression of CPLX1 mRNA (PMID 37586242)
- [Air Pollutants results in increased abundance of Particulate Matter analog] which results in decreased expression of CPM mRNA (PMID 38156290)
- [Air Pollutants results in increased abundance of Particulate Matter] which results in decreased expression of CPM mRNA (PMID 38156290)
- [Smoke results in increased abundance of Air Pollutants] which results in increased expression of CPNE2 mRNA (PMID 38245732)
- [Air Pollutants results in increased abundance of Particulate Matter] which results in decreased expression of CPNE3 mRNA (PMID 37586242)
- [Air Pollutants results in increased abundance of Particulate Matter] which results in decreased expression of CPOX mRNA (PMID 37586242)
- [Air Pollutants results in increased abundance of Particulate Matter] which results in decreased expression of CPPED1 mRNA (PMID 38156290)
- [Air Pollutants results in increased abundance of Ozone] which affects the expression of CPQ mRNA (PMID 35430440)
- [Air Pollutants results in increased abundance of [Acrolein co-treated with methacrylaldehyde co-treated with alpha-pinene co-treated with Ozone]] which results in increased oxidation of CPS1 mRNA (PMID 32699268)
- [Smoke results in increased abundance of Air Pollutants] which results in decreased expression of CPS1 mRNA (PMID 38245732)
- [Air Pollutants results in increased abundance of Ozone] which affects the expression of CPSF3 mRNA (PMID 35430440)
- [Air Pollutants results in increased abundance of Particulate Matter] which results in decreased expression of CPSF3 mRNA (PMID 37586242)
- [Air Pollutants results in increased abundance of [Acrolein co-treated with methacrylaldehyde co-treated with alpha-pinene co-treated with Ozone]] which results in decreased expression of CPT1B mRNA (PMID 32699268)
- [Air Pollutants results in increased abundance of Ozone] which affects the expression of CPT1B mRNA (PMID 35430440)
- [Air Pollutants results in increased abundance of Particulate Matter] which results in decreased expression of CPT1C mRNA (PMID 38156290)
- [Air Pollutants results in increased abundance of Particulate Matter] which results in decreased expression of CPVL mRNA (PMID 38156290)
- [Air Pollutants results in increased abundance of Particulate Matter analog] which results in decreased expression of CRABP2 mRNA (PMID 38156290)
- [Air Pollutants results in increased abundance of Particulate Matter] which results in decreased expression of CRABP2 mRNA (PMID 38156290)
- [Air Pollutants results in increased abundance of Particulate Matter] which results in increased expression of CRABP2 mRNA (PMID 37586242)
- [Air Pollutants results in increased abundance of [Acrolein co-treated with methacrylaldehyde co-treated with alpha-pinene co-treated with Ozone]] which results in increased oxidation of CRACD mRNA (PMID 32699268)
- [Air Pollutants results in increased abundance of Particulate Matter] which results in increased expression of CRACDL mRNA (PMID 37586242)
- [Smoke results in increased abundance of Air Pollutants] which results in increased expression of CRACDL mRNA (PMID 38245732)
- [Air Pollutants results in increased abundance of Particulate Matter analog] which results in decreased expression of CRACR2B mRNA (PMID 38156290)
- [Air Pollutants results in increased abundance of Particulate Matter] which results in decreased expression of CRACR2B mRNA (PMID 38156290)
- [Smoke results in increased abundance of Air Pollutants] which results in increased expression of CRACR2B mRNA (PMID 38245732)
- [Air Pollutants results in increased abundance of Ozone] which affects the expression of CRADD mRNA (PMID 35430440)
- [Air Pollutants results in increased abundance of Particulate Matter] which results in decreased expression of CRB3 mRNA (PMID 38200189)
- [Air Pollutants results in increased abundance of Particulate Matter] which results in increased expression of CRB3 mRNA (PMID 38156290)
- [Air Pollutants results in increased abundance of Ozone] which affects the expression of CRBN mRNA (PMID 35430440)
- [Air Pollutants results in increased abundance of Nitrogen Dioxide] which affects the methylation of CRCP gene (PMID 38723642)
- [Air Pollutants results in increased abundance of Particulate Matter] which affects the methylation of CRCP gene (PMID 38723642)
- [Air Pollutants results in increased abundance of [Acrolein co-treated with methacrylaldehyde co-treated with alpha-pinene co-treated with Ozone]] which results in increased oxidation of CREB1 mRNA (PMID 32699268)
- [Air Pollutants results in increased abundance of Particulate Matter] which results in decreased expression of CREB3 mRNA (PMID 37586242)
- [Smoke results in increased abundance of Air Pollutants] which results in increased expression of CREB3 mRNA (PMID 38245732)
- [Smoke results in increased abundance of Air Pollutants] which results in increased expression of CREB3L1 mRNA (PMID 38245732)
- [Air Pollutants results in increased abundance of Particulate Matter] which results in increased expression of CREB5 mRNA (PMID 38156290)
- [Air Pollutants results in increased abundance of Particulate Matter] which results in decreased expression of CREBL2 mRNA (PMID 37586242)
- [Air Pollutants results in increased abundance of [Acrolein co-treated with methacrylaldehyde co-treated with alpha-pinene co-treated with Ozone]] which results in increased expression of CRELD2 mRNA (PMID 32699268)
- [Air Pollutants results in increased abundance of Particulate Matter] which results in decreased expression of CRELD2 mRNA (PMID 37586242)
- [Air Pollutants results in increased abundance of Ozone] which affects the expression of CREM mRNA (PMID 35430440)
- [Air Pollutants results in increased abundance of Particulate Matter analog] which results in increased expression of CREM mRNA (PMID 38156290)
- [Air Pollutants results in increased abundance of Particulate Matter] which results in increased expression of CREM mRNA (PMID 38156290)
- [Air Pollutants results in increased abundance of Particulate Matter analog] which results in decreased expression of CRIM1 mRNA (PMID 38156290)
- [Air Pollutants results in increased abundance of Particulate Matter] which results in decreased expression of CRIM1 mRNA (PMID 37586242, 38156290)
- [Air Pollutants results in increased abundance of Particulate Matter analog] which results in decreased expression of CRIM1-DT mRNA (PMID 38156290)
- [Air Pollutants results in increased abundance of Particulate Matter] which results in decreased expression of CRIM1-DT mRNA (PMID 37586242, 38156290)
